NAD
Macaca mulatta, Comparative Toxicogenomics Database, MeSH D009243

Interactions in context:
- Nicotinamide Mononucleotide inhibits the reaction [MIR34A mRNA inhibits the reaction [NAMPT protein results in increased chemical synthesis of NAD]] (PMID 23834033)
